MNXR205485: reaction in the MetaNetX namespace

Reaction: trans-2-undecenoyl-CoA (MNXM1101943) + 4 H(+) (MNXM1) + H2O (WATER) = 3-hydroxyundecanoyl-CoA (MNXM1554051)
Mass and charge balanced.
Compounds:
- trans-2-undecenoyl-CoA (MNXM1101943; chebi:77548), C32H50N7O17P3S, charge -4, SMILES CCCCCCCC/C=C/C(=O)SCCNC(=O)CCNC(=O)[C@H](O)C(C)(C)COP(=O)([O-])OP(=O)([O-])OC[C@H]1O[C@@H](N2C=NC3=C2N=CN=C3N)[C@H](O)[C@@H]1OP(=O)([O-])[O-]
- H(+) (MNXM1; mnx:PROTON), H, charge 1, SMILES [H+]
- H2O (WATER; mnx:WATER), H2O, charge 0, SMILES [H]O[H]
- 3-hydroxyundecanoyl-CoA (MNXM1554051; hmdb:HMDB0300950), C32H56N7O18P3S, charge 0, SMILES CCCCCCCCC(O)CC(=O)SCCNC(=O)CCNC(=O)C(O)C(C)(C)COP(=O)(O)OP(=O)(O)OCC1OC(N2C=NC3=C(N)N=CN=C32)C(O)C1OP(=O)(O)O

The same reaction in each source database:
- VMH HMR_3191: Water + (2E)-Undecenoyl Coenzyme A => 3-Hydroxyundecanoyl Coenzyme A
